Organism: Homo sapiens
Source: DisGeNet, disease

Members (9):
ATRX, BCL2L1, CASP3, CBL, CHRM3, GPX4, HSD3B2, INSL3, RXFP2

Category: Inguinal Cryptorchidism